Ortholog: GABA(A) receptor-associated protein
KEGG ortholog K08341
Symbol: GABARAP, ATG8, LC3

Pathways:
FoxO signaling pathway (map04068)
Autophagy - other (map04136)
Mitophagy - animal (map04137)
Autophagy - yeast (map04138)
Mitophagy - yeast (map04139)
Autophagy - animal (map04140)
Phagosome (map04145)
Integrated stress response (ISR) signaling pathway (map04156)
Longevity regulating pathway - worm (map04212)
NOD-like receptor signaling pathway (map04621)
GABAergic synapse (map04727)

Functional classification:
KEGG Orthology (KO) > Brite Hierarchies > Protein families: genetic information processing > Membrane trafficking
KEGG Orthology (KO) > Brite Hierarchies > Protein families: genetic information processing > Ubiquitin system
KEGG Orthology (KO) > Brite Hierarchies > Protein families: genetic information processing > Mitochondrial biogenesis
Membrane trafficking > Autophagy > Autophagosome formation proteins > Atg8 conjugation proteins
Ubiquitin system > Ubiquitins and ubiquitin-like proteins > Ubiquitin-like proteins (UBLs)
Mitochondrial biogenesis > Mitochondrial quality control factors > Mitophagy factors > Autophagy-related proteins

Genes in model organisms:
Homo sapiens (human): GABARAP, GABARAPL2, GABARAPL1
Mus musculus (house mouse): Gabarap, Gabarapl1, Gabarapl2
Drosophila melanogaster (fruit fly): Atg8b, Atg8a
Caenorhabditis elegans (nematode): lgg-1
Saccharomyces cerevisiae (budding yeast): ATG8
Arabidopsis thaliana (thale cress): ATG8C, ATG8D, ATG8E, ATG8H, APG8H, ATG8G, ATG8B, ATG8F, APG8A
Rattus norvegicus (rat): Gabarapl3, Gabarapl4, 134484162, Gabarap, Gabarapl2, Gabarapl1
Danio rerio (zebrafish): zgc:92606, gabarapa, gabarapl2, gabarapb
Schizosaccharomyces pombe (fission yeast): atg8
Oryza sativa japonica (Japanese rice): 107276566, 136354751, APG8B, APG8A, APG8C, APG8D

References:
Amar N et al. Two newly identified sites in the ubiquitin-like protein Atg8 are essential for autophagy. EMBO Rep 7:635-42 (2006) doi:10.1038/sj.embor.7400698
Wang H et al. GABA(A)-receptor-associated protein links GABA(A) receptors and the cytoskeleton. Nature 397:69-72 (1999) PMID:9892355
